Biomass and maintenance functions in Trypanosoma cruzi Dm28c
Subsystem of iIS312_Epimastigote, a genome-scale metabolic model of Trypanosoma cruzi Dm28c. It holds 1 reaction.

reaction | equation | compartment | EC | gene rule | PMID
BIOMASS_t_cruzi | 1.241 3-Phospho-D-glycerate + 2.097 Acetyl-CoA + 1.236 2-Oxoglutarate + 0.4281 L-Alanine + 0.2557 L-Arginine + 0.0932 L-Asparagine + 0.1728 L-Aspartate + 35.115 ATP C10H12N5O13P3 + 0.0672 L-Cysteine + 0.397 D-Erythrose 4-phosphate + 0.0565 Ergosterol + 0.428 Glyceraldehyde 3-phosphate + 0.712 Beta D glucose 6 phosphate C6H11O9P + 0.1458 L-Glutamine + 0.2134 L-Glutamate + 0.2297 Glycine + 0.1023 GMP + 33.475 H2O + 0.096 L-Histidine + 0.106 L-Isoleucine + 0.3271 L-Leucine + 0.1184 L-Lysine + 0.0804 L-Methionine + 3.015 NAD+ + 14.405 NADPH + 8.066 Ammonium + 1.785 Oxaloacetate + 0.642 Phosphoenolpyruvate + 0.1049 L-Phenylalanine + 0.2059 L-Proline + 2.994 Pyruvate + 0.445 Alpha-D-Ribose 5-phosphate + 0.3193 L-Serine + 0.2134 L-Threonine + 0.0593 UMP + 0.255 L-Valine → 35.115 ADP C10H12N5O10P2 + 2.852 CO2 + 2.097 CoA + 33.475 H+ + 3.015 NADH + 14.405 NADP+ + 33.475 Phosphate | cytosol | - | - | -